polymethylated kaempferol biosynthesis in Arabidopsis thaliana
Subsystem of Published model iRS1597, a genome-scale metabolic model of Arabidopsis thaliana. It holds 1 reaction and 1 gene.
The model file names no subsystems; reactions are grouped by the subsystem or pathway that their identifiers have in BiGG, VMH, KEGG or MetaCyc, so a group may be only a fragment of its pathway.

1. S-Adenosyl-L-methionine:kaempferol 3-O-methyltransferase;
   S-Adenosyl-L-methionine + Kaempferol → S-Adenosyl-L-homocysteine + 3-Methoxyapigenin  (cytoplasm)
   Genes: OMT1 [AT5G54160]